# 3beta,19-Dihydroxyandrost-5-en-17-one 3-acetate
KEGG compound C15304
Also called: 3beta-Acetoxy-19-hydroxyandrost-5-en-17-one

[Properties]
Formula: C21H30O4
Exact mass: 346.2144
Mol weight: 346.4605

[Cross-references]
PubChem: 17396301
ChEBI: 79806
NIKKAJI: J145.803E
